increased, Bax expression leads to Apoptosis
Key event relationship 3467, AOP-Wiki
Upstream event: increased, Bax expression
Downstream event: Apoptosis

Taxa (evidence): mouse (high), rat (high), human (moderate)
Life stages: All life stages (high)
Sex: Mixed (high)

Part of:
- Aryl hydrocarbon Receptor (AHR) activation causes Premature Ovarian Insufficiency via Bax mediated apoptosis (AOP 563)

Description:
Bax, a pro-apoptotic member of the Bcl-2 family, plays a crucial role in the intrinsic apoptotic pathway. Upon activation, Bax translocates to the mitochondrial outer membrane, inducing cytochrome c release and caspase activation, ultimately leading to apoptosis. Under normal conditions, Bax resides in the cytoplasm in an inactive form. In response to apoptotic stimuli (such as DNA damage, growth factor withdrawal, or oxidative stress), Bax undergoes a conformational change and translocates to the mitochondrial outer membrane. Bax oligomerizes within the membrane, forming pores that allow the release of cytochrome C and other pro-apoptotic factors.
In ovarian cells, increased Bax expression disrupts mitochondrial integrity, triggering follicular cell death. Evidence from rodent and human studies demonstrates a strong correlation between elevated Bax levels and apoptosis in oocytes and granulosa cells. Additionally, environmental toxicants, such as PAHs, activate Bax via the AhR pathway, further accelerating apoptosis.

Evidence collection:
This Key Event Relationship (KER) was developed through a structured review of mechanistic and empirical data from peer-reviewed studies. Literature searches were conducted across databases including PubMed, Science direct, and Google Scholar and various journals using targeted keywords such as “Bax,” “apoptosis,” “mitochondrial pathway,” “Bcl-2 family,” “Bax knockout,” “bax and apoptosis in ovary” and “Bax overexpression.” Studies involving both in vivo and in vitro models across different tissues and species were examined to generalize the KER beyond specific organs.
Particular emphasis was placed on experimental evidence from Bax-deficient (Bax⁻/⁻), Bax-KO-knockout animal models studies, which provided strong causal insights into the role of Bax in initiating apoptosis. These were supplemented by immunohistochemical and gene expression analyses showing spatial and temporal Bax expression during apoptotic events. While this KER is canonical and broadly applicable across tissues, particular focus was given on ovarian study models which consistently demonstrated that increased Bax expression contributes to apoptosis in granulosa cells and oocytes, reinforcing the general relevance of this KER in tissue homeostasis and degeneration. This comprehensive approach ensured the KER reflects the canonical, evolutionarily conserved function of Bax in apoptosis, as supported by diverse mechanistic data.

Biological plausibility:
The connection between increased Bax expression and apoptosis is well-documented in cellular biology. Bax, a pro-apoptotic protein within the Bcl-2 family, plays a pivotal role in the mitochondrial-mediated apoptosis pathway. When upregulated, Bax translocates to the mitochondria, facilitating cytochrome c release, which subsequently activates caspases, leading to programmed cell death. This process is essential for maintaining tissue homeostasis by eliminating damaged or unnecessary cells. This well-conserved mechanism supports the strong biological plausibility of this KER ( 1, 2).
In ovarian physiology, apoptosis is a natural mechanism that governs follicular atresia. However, excessive activation of Bax disrupts this equilibrium, accelerating follicular loss. Research indicates that environmental toxicants, such as PAHs, stimulate Bax expression via the AhR pathway, promoting apoptosis in granulosa cells, follicles and oocytes. Since the ovarian reserve is established at birth, increased apoptosis leads to premature depletion of follicles, contributing to conditions like premature ovarian failure (POF) and primary ovarian insufficiency (POI). The balance between pro-apoptotic (BAX, BCL-XS) and anti-apoptotic (BCL-2, BCL-XL) proteins plays a critical role in determining follicle and oocyte survival or degeneration. Studies have shown that BAX expression is generally high in the mammalian ovary, while BCL-2 levels are low or undetectable. This supports the high rate of programmed cell death (PCD) in the ovary, leading to extensive follicular loss, particularly in humans, where over 99% of oocytes are lost by puberty. The continuous elimination of follicles through apoptosis highlights its fundamental role in ovarian function and regulation. Literature studies and experimental evidence shows that deletion of Bax results in increased oocyte survival. These findings strongly support the mechanistic link between increased Bax expression and apoptosis in ovarian follicles (3,4,5,6).
Besides ovary, mutations or controlled downregulation and upregulation of Bax alter apoptosis, allowing regulation of cell proliferation causing cancer (7). Excessive Bax activation contributes to wider range of disorders, neuronal apoptosis, playing a role in conditions like Alzheimer’s and Parkinson’s disease and other autoimmune disorders and organogenesis (8,9,10).

Empirical evidence:
- The role of Bax in apoptosis has been extensively studied in ovarian cells across multiple species. Studies demonstrate that PAHs, such as those present in cigarette smoke, induce apoptosis in ovarian follicles by upregulating Bax through AhR activation, leading to follicular atresia and oocyte loss (11).
- Increased Bax expression has been correlated with apoptotic events in granulosa cells and luteal cells of both rat and human ovaries, as well as in bovine ovarian tissues. Immunohistochemical analysis reveals that Bax is highly expressed in atretic follicles, whereas healthy follicles show little to no Bax expression, indicating its role in apoptosis regulation. In neonatal mice, genetic deletion of Bax results in a higher number of surviving oocytes and primordial follicles compared to wild-type (WT) mice. Study generating Bax-/-mice, and immunofluorescence staining and flow-cytometric analysis showed aged(1-year-old)Bax-/- females, possessed a surplus of follicles at all developmental stages compared with aged- matched wild-type control indicate that BAX may function together to regulate follicle apoptosis and control demise of developing ovarian follicles. This provides strong evidence that Bax is necessary for follicular apoptosis and that its absence protects against premature germ cell depletion (12,16,17).
- Additional experimental data indicate that direct microinjection of recombinant Bax protein into oocytes induces apoptosis, demonstrating that elevated Bax levels alone are sufficient to trigger oocyte cell death (13,14,15). These studies collectively reinforce the empirical association between increased Bax expression and apoptosis in ovarian follicles, supporting the key event relationship.
- Study carried in human prostate carcinoma cells showed, apoptotic processes caused by quercetin are mediated by the dissociation of Bax from Bcl-xL and the activation of caspase families in human prostate cancer cells (18).
- Bax was expressed at high levels in the nuclei of neurons in the hippocampus, cortex, cerebellum, and striatum on the control side, and that Bax levels increased in hippocampal neurons undergoing apoptosis indicating that Bax and apoptosis may play a role in the pathogenesis of Alzheimer's Disease (9).
- Frequent occurence of apoptotoic cell death in various embryonic tissues undergoing early organogenesis in rat embryo, demonstarted involvement of Bax in induction of embryonic apoptosis detected via immunohistochemistry, , TUNEL assay (10).

Uncertainties and inconsistencies:
While Bax is a key pro-apoptotic protein, the balance between pro-apoptotic (BAX, BCL-Xs) and anti-apoptotic (BCL-2, BCL-Xl) factors influences apoptosis. High BCL-2 expression can counteract Bax-induced apoptosis, leading to variability in responses across different cellular environments (8, 19). Although studies in humans, rats, mice, and bovine ovarian tissues confirm Bax’s role in apoptosis, species-specific differences exist in ovarian follicle dynamics, apoptosis rates, and compensatory mechanisms that may affect the generalizability of findings. While PAH-induced upregulation of Bax has been well-documented, other toxicants and endogenous regulatory pathways (e.g., hormonal fluctuations, inflammatory cytokines) may independently influence apoptosis, making it challenging to attribute apoptosissolely to increased Bax expression (20,21,22,23).

Known modulating factors:
The balance between BAX and BCL-2/BCL-Xl determines whether apoptosis occurs. While ovarian tissues typically have low BCL-2 expression, its presence may reduce Bax-mediated apoptosis.

Quantitative understanding:
Apoptosis is observed within hours to days of Bax upregulation. The KER between increased Bax expression and apoptosis is supported qualitatively across species and models, but currently lacks sufficient quantitative detail to establish a precise dose-response or time-response threshold. Thus, the quantitative understanding for this KER is considered low while the causal link is well-established.

Response-response relationship:
​​​​​Although numerous studies support the association between increased Bax expression and induction of apoptosis, current evidence lacks quantitative dose–response data. Most findings are qualitative or comparative, and therefore, a definitive response–response relationship cannot be established at this stage.

Time scale:
Apoptosis is observed within hours to days of Bax upregulation, but quantitative data is lacking currently. In case of ovaries, apoptosis begins within hours to days post-Bax upregulation and leads to long-term follicular depletion over weeks to months.

Taxonomic applicability:
This KER applies to multiple mammalian species, including humans, rats, mice, and bovines, as demonstrated by immunohistochemical and genetic knockout studies. The strongest evidence supports Bax-mediated apoptosis in fetal and neonatal ovaries, where excessive Bax expression leads to premature germ cell depletion. Its role in post-pubertal ovarian function and aging remains an area for further research. The KER is relevant to both males and females as the phenomenon of apoptosis is widely studied across several species in both sexes.

References:
- Renault TT, Manon S. Bax: Addressed to kill. Biochimie. 2011;93(9):1379-91.
- Lalier L, Cartron PF, Juin P, Nedelkina S, Manon S, Bechinger B, Vallette FM. Bax activation and mitochondrial insertion during apoptosis. Apoptosis. 2007;12(5):887-96.
- Tilly JL. Apoptosis and ovarian function. Rev Reprod. 1996;1(3):162-72.
- Pawlowski J, Kraft AS. Bax-induced apoptotic cell death. Proc Natl Acad Sci U S A. 2000;97(2):529-31.
- Albamonte MS, Willis MA, Albamonte MI, Jensen F, Espinosa MB, Vitullo AD. The developing human ovary: immunohistochemical analysis of germ-cell-specific VASA protein, BCL-2/BAX expression balance and apoptosis. Hum Reprod. 2008;23(8):1895-901.
- Tai YT, Lee S, Niloff E, Weisman C, Strobel T, Cannistra SA. BAX protein expression and clinical outcome in epithelial ovarian cancer. J Clin Oncol. 1998;16(8):2583-90.
- Liu Z, Ding Y, Ye N, Wild C, Chen H, Zhou J. Direct Activation of Bax Protein for Cancer Therapy. Med Res Rev. 2016;36(2):313-41.
- Solary E, Dubrez L, Eymin B. The role of apoptosis in the pathogenesis and treatment of diseases. European Respiratory Journal.9(6):1293-305.
- MacGibbon GA, Lawlor PA, Sirimanne ES, Walton MR, Connor B, Young D, et al. Bax expression in mammalian neurons undergoing apoptosis, and in Alzheimer's disease hippocampus. Brain Res. 1997;750(1-2):223-34.
- Sun F, Akazawa S, Sugahara K, Kamihira S, Kawasaki E, Eguchi K, Koji T. Apoptosis in normal rat embryo tissues during early organogenesis: the possible involvement of Bax and Bcl-2. Arch Histol Cytol. 2002;65(2):145-57.
- Jurisicova A, Taniuchi A, Li H, Shang Y, Antenos M, Detmar J, et al. Maternal exposure to polycyclic aromatic hydrocarbons diminishes murine ovarian reserve via induction of Harakiri. J Clin Invest. 2007;117(12):3971-8.
- Greenfeld CR, Pepling ME, Babus JK, Furth PA, Flaws JA. BAX regulates follicular endowment in mice. Reproduction. 2007;133(5):865-76.
- Kugu K, Ratts VS, Piquette GN, Tilly KI, Tao XJ, Martimbeau S, et al. Analysis of apoptosis and expression of bcl-2 gene family members in the human and baboon ovary. Cell Death Differ. 1998;5(1):67-76.
- Tilly JL, Tilly KI, Kenton ML, Johnson AL. Expression of members of the bcl-2 gene family in the immature rat ovary: equine chorionic gonadotropin-mediated inhibition of granulosa cell apoptosis is associated with decreased bax and constitutive bcl-2 and bcl-xlong messenger ribonucleic acid levels. Endocrinology. 1995;136(1):232-41.
- Rueda BR, Tilly KI, Botros IW, Jolly PD, Hansen TR, Hoyer PB, Tilly JL. Increased bax and interleukin-1beta-converting enzyme messenger ribonucleic acid levels coincide with apoptosis in the bovine corpus luteum during structural regression. Biol Reprod. 1997;56(1):186-93.
- Matikainen T, Perez GI, Jurisicova A, Pru JK, Schlezinger JJ, Ryu HY, et al. Aromatic hydrocarbon receptor-driven Bax gene expression is required for premature ovarian failure caused by biohazardous environmental chemicals. Nat Genet. 2001;28(4):355-60.
- Perez GI, Jurisicova A, Wise L, Lipina T, Kanisek M, Bechard A, et al. Absence of the proapoptotic Bax protein extends fertility and alleviates age-related health complications in female mice. Proc Natl Acad Sci U S A. 2007;104(12):5229-34.
- Lee DH, Szczepanski M, Lee YJ. Role of Bax in quercetin-induced apoptosis in human prostate cancer cells. Biochem Pharmacol. 2008;75(12):2345-55.
- Finucane DM, Bossy-Wetzel E, Waterhouse NJ, Cotter TG, Green DR. Bax-induced caspase activation and apoptosis via cytochrome c release from mitochondria is inhibitable by Bcl-xL. J Biol Chem. 1999;274(4):2225-33.
- Sugino N, Okuda K. Species-related differences in the mechanism of apoptosis during structural luteolysis. J Reprod Dev. 2007;53(5):977-86.
- Rhon-Calderón EA, Toro CA, Lomniczi A, Galarza RA, Faletti AG. Changes in the expression of genes involved in the ovarian function of rats caused by daily exposure to 3-methylcholanthrene and their prevention by α-naphthoflavone. Arch Toxicol. 2018;92(2):907-19.
- Ke F, Bouillet P, Kaufmann T, Strasser A, Kerr J, Voss AK. Consequences of the combined loss of BOK and BAK or BOK and BAX. Cell Death Dis. 2013;4(6):e650.
- Kaur S, Kurokawa M. Regulation of Oocyte Apoptosis: A View from Gene Knockout Mice. Int J Mol Sci. 2023;24(2).